Pathway figure: Network diagram of Sp1-interacting proteins
Paper: Regulation of Sp1 by cell cycle related proteins. Alicia Tapias, et al. Cell Cycle. ;7(18):2856-2867. PMC2810142, Figure 9
Automatic matches of the figure's words to Homo sapiens gene names (unchecked): E2F1, RAD51, RB1, BRCA2, SP1, CDK4, STAT3, SKP2

Caption: Network diagram of Sp1-interacting proteins. Different Sp1-interacting proteins are presented. This interaction network was created with the aid of software Pathway Architect 2.01 (Stratagene), and represents both the previously known and the newly discovered binding associations among all of these proteins.
